Reaction: (1R)-1,4,5,10-tetrahydrophenazine-1-carboxylate:oxygen oxidoreductase
KEGG reaction R11492

Equation
(1R)-1,4,5,10-Tetrahydrophenazine-1-carboxylate + Oxygen <=> 5,10-Dihydrophenazine-1-carboxylate + Hydrogen peroxide

Compounds
- Oxygen (C00007, O2)
- Hydrogen peroxide (C00027, H2O2)
- 5,10-Dihydrophenazine-1-carboxylate (C20981, C13H10N2O2)
- (1R)-1,4,5,10-Tetrahydrophenazine-1-carboxylate (C21413, C13H12N2O2)

Substrate-product pairs
- 5,10-Dihydrophenazine-1-carboxylate / (1R)-1,4,5,10-Tetrahydrophenazine-1-carboxylate (RC03450)

Pathways
- Phenazine biosynthesis (map00405)

Enzymes
- dihydrophenazinedicarboxylate synthase (EC 1.10.3.16)

Orthologs
- dihydrophenazinedicarboxylate synthase (phzG, K20262)

Cross-references
- RHEA: 49963

References
- Xu N et al. Trapped intermediates in crystals of the FMN-dependent oxidase PhzG provide insight into the final steps of phenazine biosynthesis. Acta Crystallogr D Biol Crystallogr 69:1403-13 (2013) PMID:23897464
